MNXR148669: 5-O-(4-coumaroyl)-D-quinate 3'-monooxygenase

Reaction: chlorogenate + an oxidized flavin + H2O = a reduced flavin + trans-5-O-(4-coumaroyl)-D-quinate + O2
Not balanced or not checked.
Compounds:
- chlorogenate (MNXM727308; chebi:57644), C16H17O9, charge -1, SMILES O=C(/C=C/C1=CC(O)=C(O)C=C1)O[C@@H]1C[C@](O)(C(=O)[O-])C[C@@H](O)[C@H]1O
- an oxidized flavin (MNXM729100; chebi:60531), C12H8N4O2*, charge -1, SMILES [*]N1C2=CC(C)=C(C)C=C2N=C2C(=O)[N-]C(=O)N=C21
- H2O (WATER; mnx:WATER), H2O, charge 0, SMILES [H]O[H]
- a reduced flavin (MNXM728238; chebi:62787), C12H11N4O2*, charge 0, SMILES [*]N1C2=CC(C)=C(C)C=C2NC2=C1NC(=O)NC2=O
- trans-5-O-(4-coumaroyl)-D-quinate (MNXM733481; chebi:57575), C16H17O8, charge -1, SMILES O=C(/C=C/C1=CC=C(O)C=C1)O[C@@H]1C[C@](O)(C(=O)[O-])C[C@@H](O)[C@H]1O
- O2 (MNXM735438; chebi:15379), O2, charge 0, SMILES O=O
EC numbers: 1.14.14.96 (5-O-(4-coumaroyl)-D-quinate 3'-monooxygenase)

The same reaction in each source database:
- MetaCyc 1.14.13.36-RXN: trans-5-O-(4-coumaroyl)-D-quinate + dioxygen + a reduced [NADPH-hemoprotein reductase] => chlorogenate + H2O + an oxidized [NADPH-hemoprotein reductase]
